Pathway figure: Activated Oncogenic Pathway Modifies Iron Network in Breast Epithelial Cells: A Dynamic Modeling Perspective
Paper: Activated Oncogenic Pathway Modifies Iron Network in Breast Epithelial Cells: A Dynamic Modeling Perspective. Julia Chifman, et al. PLoS Comput Biol. 2017 Feb;13(2):e1005352. PMC5293201, F1
Automatic matches of the figure's words to Homo sapiens gene names (unchecked): FTMT, ALAS1, KEAP1, EGFR

Caption: Iron homeostasis pathway depicted in green (LIP, TfR1, Fpn, Ft, IRP1, IRP2, Hep), iron utilization depicted in orange (Mfrn, LIPmt, Ftmt, ALAS1, heme, HO-1), oxidative stress response depicted in blue (ROS, Keap1, Nfr2, Antioxidant enzymes), and oncogenic pathway depicted in pink (EGFR, SOS, GAPs, Ras, ERK, c-Myc). IL-6, in yellow, is the only inflammatory cytokine in the network. Arrows represent activation/upregulation and hammer heads represent inhibition/downregulation. Dashed connections are explained in the iron utilization subsection of the introduction. Rectangular shapes represent proteins/enzymes, circular; molecules, hexagon-like; receptors. CellDesigner [] was used for visualization.
